prostaglandin E1(1-) (Homo sapiens): relations recorded in Recon X
Pathway Commons derived these pairs by rule from the database's reactions. Any PMIDs belong to those reactions, and may not test the pair.

prostaglandin E1(1-) is produced from 15-dehydro-prostaglandin E1(1-) [PMID 8740524, 9740676]; prostaglandin A1(1-) [PMID 234423].
prostaglandin E1(1-) is used to produce prostaglandin A1(1-) [PMID 234423].